CEACAM6
Organism: Homo sapiens
Protein name: Cell adhesion molecule CEACAM6

Ligands in cell-cell communication lists:
1. CEACAM1 (Cell adhesion molecule CEACAM1): listed by CellChatDB v2, CellPhoneDB v5, ConnectomeDB2025, ICELLNET v2; CEACAM signalling; cell-cell contact; Adhesion by CEAM; adhesion-adhesion; Cell adhesion; PMID 21982860, 35922511, 35141051
2. CEACAM5 (Cell adhesion molecule CEACAM5): listed by CellChatDB v2, CellPhoneDB v5, NicheNet v2, OmniPath ligrecextra; CEACAM signalling; cell-cell contact; Adhesion by CEAM; adhesion-adhesion; PMID 21982860
3. CEACAM6 (Cell adhesion molecule CEACAM6): listed by CellChatDB v2, CellPhoneDB v5, ConnectomeDB2025, ICELLNET v2; CEACAM signalling; cell-cell contact; Adhesion by CEAM; adhesion-adhesion; Cell adhesion; PMID 11590190, 35922511
4. CEACAM8 (Cell adhesion molecule CEACAM8): listed by CellChatDB v2, CellPhoneDB v5, ConnectomeDB2025, NicheNet v2; CEACAM signalling; cell-cell contact; Adhesion by CEAM; adhesion-adhesion; PMID 11590190
5. CEACAM7 (Cell adhesion molecule CEACAM7): listed by Cellinker (via LIANA), NicheNet v2
6. ITGA1 (Integrin alpha-1): listed by Cellinker (via LIANA)
7. UXS1 (UDP-glucuronic acid decarboxylase 1): listed by NicheNet v2